IL2

Organism: Homo sapiens
Source: NetPath (Pathway Commons 12)

Steps (the source gives no order):

(1) Binding
Participants: IL2, IL2RG:IL2RB
Where:
  IL2RG:IL2RB = complex of IL2RG, IL2RB
References, PMID: 8049354, 8183373, 11851401, 8260650, 7514277

(2) Binding
Participants: IL2RB, STAT5B
References, PMID: 10602027, 8631883

(3) Binding
Participants: IL2RB, STAT3
References, PMID: 10602027

(4) Binding
Participants: IL2RG, IL2RB
References, PMID: 8183373, 11851401, 7514277

(5) Binding
Participants: IL2RB, LCK
References, PMID: 1460037, 8260646, 10214954, 8440263, 7499846, 2047859

(6) Transport
Moves between compartments (not named in the source): STAT3
References, PMID: 18456817

(7) Transport
Equation: STAT4 [cytoplasm] → STAT4
References, PMID: 18456817

(8) Binding
Participants: CRK, STAT5A
References, PMID: 11097834

(9) Binding
Participants: CRKL, SHC1
References, PMID: 9461587

(10) Binding
Participants: IL2RB, JAK3
References, PMID: 8022486, 7532397, 9553136, 7693677, 7973659

(11) Binding
Participants: MAPK1, CCNE1:CDK2
Where:
  CCNE1:CDK2 = complex of CCNE1, CDK2
References, PMID: 10962581

(12) Binding
Participants: JAK1, IL2RB
References, PMID: 7568005, 7973658, 9553136, 7973657, 7973659

(13) Binding
Participants: IL2RB, IL2RA
References, PMID: 3116143

(14) Binding
Participants: IL2, IL2RB:IL2RA
Where:
  IL2RB:IL2RA = complex of IL2RB, IL2RA
References, PMID: 8976555, 16293754, 16477002, 3116143, 7868880

(15) Binding
Participants: IL2, IL2RB
References, PMID: 8318457, 3116143, 8468475, 2201821, 2467293, 16293754, 16477002, 11851401, 3080037, 7868880, 3095922

(16) Binding
Participants: IL2, IL2RA
References, PMID: 3116143, 8468475, 8318457, 7868880, 16293754, 11851401, 16477002, 8894436, 6090949, 8260647, 11076950, 6815536, 8976555

(17) Binding
Participants: IL2RB, PIK3R2
References, PMID: 1713578, 9660791, 9774657

(18) Binding
Participants: JAK1, PIK3R2:PIK3R1
Where:
  PIK3R2:PIK3R1 = complex of PIK3R2, PIK3R1
References, PMID: 9774657

(19) Binding
Participants: SYK, IL2RB
References, PMID: 7600304

(20) Binding
Participants: PTPN6, IL2RB
References, PMID: 9520455

(21) Binding
Participants: ETS1, STAT5B
References, PMID: 10815800

(22) Binding
Participants: IL2RB, SHB
References, PMID: 12200137

(23) Binding
Participants: SHC1, GRB2:SOS1
Where:
  GRB2:SOS1 = complex of GRB2, SOS1
References, PMID: 7760801

(24) Binding
Participants: ITM2B, BCL2
References, PMID: 12082633

(25) Binding
Participants: PRKCZ, PIK3CA:PIK3CG:PIK3CD:PIK3CB
Where:
  PIK3CA:PIK3CG:PIK3CD:PIK3CB = complex of PIK3CA, PIK3CG, PIK3CD, PIK3CB
References, PMID: 8765021

(26) Binding
Participants: NR3C1, STAT5B
References, PMID: 11435608

(27) Binding
Participants: NMI, STAT5A
References, PMID: 9989503

(28) Binding
Participants: IL2RB, FYN
References, PMID: 8483935

(29) Binding
Participants: ETS2, STAT5B
References, PMID: 10815800

(30) Binding
Participants: NMI, STAT5B
References, PMID: 9989503

(31) Binding
Participants: JAK3, IRS2
References, PMID: 7499365

(32) Binding
Participants: IL2RB, PIK3R1
References, PMID: 1713578, 9660791, 9774657

(33) Binding
Participants: IRS1, PIK3R1
References, PMID: 7499365

(34) Binding
Participants: JAK2, STAM
References, PMID: 9133424

(35) Binding
Participants: IL2RB, SOCS3
References, PMID: 10373548

(36) Binding
Participants: JAK1, SOCS3
References, PMID: 10373548

(37) Binding
Participants: IL2, IL2RG
References, PMID: 8049354, 1631559, 7681595

(38) Binding
Participants: CRKL, STAT5B
References, PMID: 11097834

(39) Binding
Participants: CRKL, STAT5A
References, PMID: 11097834

(40) Binding
Participants: CRK, STAT5B
References, PMID: 11097834

(41) Binding
Participants: STAM, JAK3
References, PMID: 9133424

(42) Binding
Participants: JAK1, IRS2
References, PMID: 7499365

(43) Binding
Participants: JAK3, IRS1
References, PMID: 7499365

(44) Binding
Participants: PIK3R2:PIK3R1, FYN
References, PMID: 1652056, 7515100

(45) Binding
Participants: CRKL, GAB2
References, PMID: 9660791, 11334882

(46) Transport
Moves between compartments (not named in the source): RAF1
References, PMID: 1639773

(47) Transport
Moves between compartments (not named in the source): AKT1
References, PMID: 9108028

(48) Transport
Moves between compartments (not named in the source): YBX1
References, PMID: 15569157

(49) Binding
Participants: SHB, IL2RG
References, PMID: 12200137

(50) Binding
Participants: CRKL, GRB2:CBL
Where:
  GRB2:CBL = complex of GRB2, CBL
References, PMID: 9461587

(51) Binding
Participants: PIK3R2:PIK3R1, CRKL
References, PMID: 9461587

(52) Binding
Participants: CRK, CBL
References, PMID: 9461587

(53) Binding
Participants: CRKL, CBL
References, PMID: 9461587

(54) Binding
Participants: PIK3R2:PIK3R1, CBL
References, PMID: 9461587

(55) Binding
Participants: IL2RG:IL2RB, IL15
References, PMID: 8026467

(56) Binding
Participants: GRB2, CBL
References, PMID: 9461587

(57) Transport
Moves between compartments (not named in the source): STAT5B
References, PMID: 9398404, 19709433, 10617656

(58) Binding
Participants: SHC1, GRB2:CBL
References, PMID: 9461587

(59) Binding
Participants: SHC1, CBL
References, PMID: 9461587

(60) Binding
Participants: MAPK1, CDK2
References, PMID: 10962581

(61) Binding
Participants: LYN, MAPK3
References, PMID: 11131153

(62) Binding
Participants: HSP90AA1, AKT1
References, PMID: 15843522

(63) Binding
Participants: HSP90AA1, TERT
References, PMID: 15843522

(64) Binding
Participants: MTOR, TERT
References, PMID: 15843522

(65) Binding
Participants: RPS6KB1, TERT
References, PMID: 15843522

(66) Binding
Participants: TERT, AKT1
References, PMID: 15843522

(67) Binding
Participants: JAK3, SHB
References, PMID: 12200137

(68) Binding
Participants: JAK1, SHB
References, PMID: 12200137

(69) Binding
Participants: JAK3, PTK2B
References, PMID: 9512511

(70) Binding
Participants: CRKL, PTPN11
References, PMID: 9660791

(71) Binding
Participants: PTPN11, GRB2
References, PMID: 9660791, 9590209

(72) Binding
Participants: PIK3R2:PIK3R1, PTPN11
References, PMID: 9660791, 9590209

(73) Binding
Participants: IL2RB, CISH
References, PMID: 10514520

(74) Binding
Participants: SOCS1, IL2RB
References, PMID: 11133764

(75) Transport
Moves between compartments (not named in the source): STAT5A
References, PMID: 9398404, 19709433, 10617656, 18456817

(76) Transport
Moves between compartments (not named in the source): NFKB1
References, PMID: 1607664

(77) Transport
Moves between compartments (not named in the source): MAPK1
References, PMID: 11481231, 15481816

(78) Transport
Moves between compartments (not named in the source): MAPK3
References, PMID: 11481231, 15481816

(79) Transport
Moves between compartments (not named in the source): RELA
References, PMID: 1607664

(80) Binding
Participants: MAPK1, CDK2
References, PMID: 10962581

(81) Binding
Participants: GAB2, PTPN11
References, PMID: 15356145, 9885561

(82) Binding
Participants: IL2RB, EIF3B
References, PMID: 7693677

(83) Binding
Participants: SHC1, GRB2
References, PMID: 8119884, 8551221, 17098161, 8294403

(84) Binding
Participants: MAPK1, LCK
References, PMID: 7499846

(85) Binding
Participants: STAT3, STAT5B
References, PMID: 9398404

(86) Binding
Participants: VIL1, JAK3
References, PMID: 17537734

(87) Binding
Participants: JAK1, IRS1
References, PMID: 7499365

(88) Binding
Participants: JAK3, IL2RG
References, PMID: 7568005, 7973658, 9553136, 7973657, 7973659

(89) Binding
Participants: IL2RB, STAT1
References, PMID: 10602027

(90) Binding
Participants: IL2RB, STAT5A
References, PMID: 10602027, 8631883

(91) Binding
Participants: IL2RB, SHC1
References, PMID: 10602027, 8700888, 8643566, 7499411, 8294403

(92) Binding
Participants: STAT3, STAT5A
References, PMID: 9398404

(93) Binding
Participants: STAT5B, STAT5A
References, PMID: 9398404, 8702919

(94) Binding
Participants: GAB2, GRB2
References, PMID: 9660791, 9973481, 10849428

(95) Binding
Participants: GAB2, PIK3R2:PIK3R1
References, PMID: 9660791, 11334882, 9973481, 10849428

(96) Binding
Participants: PIK3R1, LCK
References, PMID: 8397196

(97) Binding
Participants: IL2RB, RAF1
References, PMID: 1639773

(98) Binding
Participants: LYN, IL2RB
References, PMID: 1557373

(99) Binding
Participants: IL2, IL2RG:IL2RB:IL2RA
Where:
  IL2RG:IL2RB:IL2RA = complex of IL2RG, IL2RB, IL2RA
References, PMID: 11520799, 8260650

(100) Phosphorylation
Equation: IRS1 → IRS1 {phosphorylated}
Catalysed by: JAK1
References, PMID: 7499365

(101) Phosphorylation
Equation: ELK1 → ELK1 {phosphorylated}
Catalysed by: MAPK3
References, PMID: 15277685

(102) Phosphorylation
Equation: CREB1 → CREB1 {phosphorylated}

(103) Phosphorylation
Equation: SHC1 → SHC1 {phosphorylated}

(104) Phosphorylation
Equation: LCK → LCK {phosphorylated}

(105) Phosphorylation
Equation: BAD → BAD {O-phospho-L-serine at 75, O-phospho-L-serine at 99}

(106) Phosphorylation
Equation: STAM2 → STAM2 {phosphorylated}

(107) Phosphorylation
Equation: RPS6KB1 → RPS6KB1 {phosphorylated}
Catalysed by: PIK3CD:PIK3R1:PIK3CB:PIK3R2:PIK3CG:PIK3CA
Where:
  PIK3CD:PIK3R1:PIK3CB:PIK3R2:PIK3CG:PIK3CA = complex of PIK3CD, PIK3R1, PIK3CB, PIK3R2, PIK3CG, PIK3CA
References, PMID: 7528328

(108) Phosphorylation
Equation: JAK3 → JAK3 {O4'-phospho-L-tyrosine at 939, O4'-phospho-L-tyrosine at 904}

(109) Phosphorylation
Equation: MAP2K2 → MAP2K2 {phosphorylated}

(110) Phosphorylation
Equation: IRS1 → IRS1 {phosphorylated}
Catalysed by: JAK3
References, PMID: 7499365

(111) Phosphorylation
Equation: JUN → JUN {phosphorylated}
Catalysed by: MAPK8
References, PMID: 9169478

(112) Phosphorylation
Equation: STAT1 → STAT1 {O-phospho-L-serine at 727, O4'-phospho-L-tyrosine at 701} [cytoplasm]

(113) Phosphorylation
Equation: EIF4E → EIF4E {phosphorylated}

(114) Phosphorylation
Equation: SOCS3 → SOCS3 {phosphorylated}
Catalysed by: JAK3
References, PMID: 10373548

(115) Phosphorylation
Equation: PTPN11 → PTPN11 {phosphorylated}

(116) Phosphorylation
Equation: SHC1 → SHC1 {phosphorylated}
Catalysed by: JAK1
References, PMID: 8700888, 10851055

(117) Phosphorylation
Equation: MAP2K1 → MAP2K1 {phosphorylated}

(118) Phosphorylation
Equation: SYK → SYK {phosphorylated}
Catalysed by: JAK1
References, PMID: 10825200

(119) Phosphorylation
Equation: STAT3 → STAT3 {phosphorylated}
Catalysed by: MAPK3
References, PMID: 12681450

(120) Phosphorylation
Equation: RAF1 → RAF1 {phosphorylated}

(121) Phosphorylation
Equation: STAM2 → STAM2 {phosphorylated}
Catalysed by: JAK1
References, PMID: 10993906

(122) Phosphorylation
Equation: AKT1 → AKT1 {phosphorylated} [cytoplasm]

(123) Phosphorylation
Equation: EIF4EBP1 → EIF4EBP1 {phosphorylated}

(124) Phosphorylation
Equation: FOXO3 → FOXO3 {phosphorylated}
Catalysed by: AKT1
References, PMID: 11994454, 17190839

(125) Phosphorylation
Equation: JAK3 → JAK3 {phosphorylated}
Catalysed by: JAK3
References, PMID: 9391116

(126) Phosphorylation
Equation: STAM → STAM {phosphorylated}
Catalysed by: JAK3
References, PMID: 9133424

(127) Phosphorylation
Equation: STAT3 → STAT3 {phosphorylated}
Catalysed by: MAPK1
References, PMID: 12681450

(128) Phosphorylation
Equation: STAT5A → STAT5A {O4'-phospho-L-tyrosine at 694} [cytoplasm]
Catalysed by: JAK3
References, PMID: 19414780

(129) Phosphorylation
Equation: PIK3R1 → PIK3R1 {phosphorylated}
Catalysed by: LCK
References, PMID: 8397196

(130) Phosphorylation
Equation: LYN → LYN {phosphorylated}

(131) Phosphorylation
Equation: STAT3 → STAT3 {phosphorylated}
Catalysed by: JAK3
References, PMID: 10825200

(132) Phosphorylation
Equation: VAV1 → VAV1 {phosphorylated}

(133) Phosphorylation
Equation: MAPK1 → MAPK1 {phosphorylated}
Catalysed by: LCK
References, PMID: 7499846

(134) Phosphorylation
Equation: STAT4 → STAT4 {phosphorylated}
Location: cytoplasm

(135) Phosphorylation
Equation: MAPK14 → MAPK14 {phosphorylated} [cytoplasm]

(136) Phosphorylation
Equation: MAPK3 → MAPK3 {phosphorylated}
Catalysed by: LYN
References, PMID: 11131153

(137) Phosphorylation
Equation: CBL → CBL {phosphorylated}

(138) Phosphorylation
Equation: PLCB1 → PLCB1 {phosphorylated}
Catalysed by: MAPK3
References, PMID: 11481231

(139) Phosphorylation
Equation: EIF3B → EIF3B {phosphorylated} [cytoplasm]

(140) Phosphorylation
Equation: VIL1 → VIL1 {phosphorylated} [cytoplasm]

(141) Phosphorylation
Equation: PTK2B → PTK2B {phosphorylated} [cytoplasm]
Catalysed by: PTK2B
References, PMID: 9512511

(142) Phosphorylation
Equation: JAK1 → JAK1 {phosphorylated}

(143) Phosphorylation
Equation: IRS2 → IRS2 {phosphorylated}
Catalysed by: JAK1
References, PMID: 7499365

(144) Phosphorylation
Equation: PIK3R1 → PIK3R1 {phosphorylated} [cytoplasm]

(145) Phosphorylation
Equation: PIK3R1 → PIK3R1 {phosphorylated}
Catalysed by: FYN
References, PMID: 7515100

(146) Phosphorylation
Equation: ATF2 → ATF2 {phosphorylated}
Catalysed by: MAPK8
References, PMID: 9169478

(147) Phosphorylation
Equation: MKNK1 → MKNK1 {phosphorylated}

(148) Phosphorylation
Equation: SOCS3 → SOCS3 {phosphorylated}
Catalysed by: JAK1
References, PMID: 10373548

(149) Phosphorylation
Equation: GAB2 → GAB2 {O-phospho-L-serine at 623} [cytoplasm]
Catalysed by: MAPK3
References, PMID: 15356145

(150) Phosphorylation
Equation: IRS2 → IRS2 {phosphorylated}
Catalysed by: JAK3
References, PMID: 7499365

(151) Phosphorylation
Equation: IL2RB → IL2RB {phosphorylated}
Catalysed by: LCK
References, PMID: 1460037, 10214954, 2047859, 8440263

(152) Phosphorylation
Equation: IL2RB → IL2RB {O4'-phospho-L-tyrosine at 418, O-phospho-L-serine at 364, O4'-phospho-L-tyrosine at 536} [cytoplasm]

(153) Phosphorylation
Equation: STAT3 → STAT3 {O4'-phospho-L-tyrosine at 705, O-phospho-L-serine at 727} [cytoplasm]

(154) Phosphorylation
Equation: RPS6 → RPS6 {phosphorylated}
Catalysed by: RPS6KB1
References, PMID: 10373522

(155) Phosphorylation
Equation: STAT5A → STAT5A {O4'-phospho-L-tyrosine at 694}

(156) Phosphorylation
Equation: RPS6KB1 → RPS6KB1 {phosphorylated}

(157) Phosphorylation
Equation: MAPK3 → MAPK3 {phosphorylated}

(158) Phosphorylation
Equation: IL2RB → IL2RB {phosphorylated}
Catalysed by: JAK1
References, PMID: 8700888

(159) Phosphorylation
Equation: CRKL → CRKL {phosphorylated}

(160) Phosphorylation
Equation: JAK1 → JAK1 {phosphorylated}
Catalysed by: JAK3
References, PMID: 7568005, 10825200

(161) Phosphorylation
Equation: STAT3 → STAT3 {phosphorylated}
Catalysed by: PIK3CD:PIK3R1:PIK3CB:PIK3R2:PIK3CA:PIK3CG
Where:
  PIK3CD:PIK3R1:PIK3CB:PIK3R2:PIK3CA:PIK3CG = complex of PIK3CD, PIK3R1, PIK3CB, PIK3R2, PIK3CA, PIK3CG, PIK3R3
References, PMID: 12681450

(162) Phosphorylation
Equation: IL2RG → IL2RG {phosphorylated}

(163) Phosphorylation
Equation: GAB2 → GAB2 {phosphorylated}

(164) Phosphorylation
Equation: TERT → TERT {phosphorylated}
Catalysed by: AKT1
References, PMID: 15843522

(165) Phosphorylation
Equation: PIK3R1 → PIK3R1 {phosphorylated}
Catalysed by: IL2RG
References, PMID: 10421845

(166) Phosphorylation
Equation: MAPK1 → MAPK1 {phosphorylated} [cytoplasm]

(167) Phosphorylation
Equation: SGK1 → SGK1 {phosphorylated} [cytoplasm]

(168) Phosphorylation
Equation: PTK2B → PTK2B {phosphorylated} [cytoplasm]

(169) Phosphorylation
Equation: PLCB1 → PLCB1 {phosphorylated}
Catalysed by: MAPK1
References, PMID: 11481231

(170) Phosphorylation
Equation: GAB2 → GAB2 {O-phospho-L-serine at 623} [cytoplasm]
Catalysed by: MAPK1
References, PMID: 15356145

(171) Phosphorylation
Equation: STAM → STAM {phosphorylated}
Catalysed by: JAK2
References, PMID: 9133424

Genes (81): AKT1, ATF2, BAD, BCL2, CBL, CCNE1, CDK2, CISH, CREB1, CRK, CRKL, EIF3B, EIF4E, EIF4EBP1, ELK1, ETS1, ETS2, FOXO3, FYN, GAB2, GRB2, HSP90AA1, IL15, IL2, IL2RA, IL2RB, IL2RG, IRS1, IRS2, ITM2B, JAK1, JAK2, JAK3, JUN, LCK, LYN, MAP2K1, MAP2K2, MAPK1, MAPK14, MAPK3, MAPK8, MKNK1, MTOR, NFKB1, NMI, NR3C1, PIK3CA, PIK3CB, PIK3CD, PIK3CG, PIK3R1, PIK3R2, PIK3R3, PLCB1, PRKCZ, PTK2B, PTPN11, PTPN6, RAF1, RELA, RPS6, RPS6KB1, SGK1, SHB, SHC1, SOCS1, SOCS3, SOS1, STAM, STAM2, STAT1, STAT3, STAT4, STAT5A, STAT5B, SYK, TERT, VAV1, VIL1, YBX1